Reaction: NADH (MNXM10) + (+)-artemisinic aldehyde (MNXM8320) = (3S,6E)-nerolidol (MNXM735062) + NAD(+) (MNXM8)
Not balanced or not checked.
Compounds:
- NADH (MNXM10; chebi:57945), C21H27N7O14P2, charge -2, SMILES NC(=O)C1=CN([C@@H]2O[C@H](COP(=O)([O-])OP(=O)([O-])OC[C@H]3O[C@@H](N4C=NC5=C4N=CN=C5N)[C@H](O)[C@@H]3O)[C@@H](O)[C@H]2O)C=CC1
- (+)-artemisinic aldehyde (MNXM8320; chebi:64688), C15H22O, charge 0, SMILES C=C(C=O)[C@@H]1CC[C@@H](C)[C@@H]2CCC(C)=C[C@@H]21
- (3S,6E)-nerolidol (MNXM735062; chebi:59958), C15H26O, charge 0, SMILES C=C[C@@](C)(O)CC/C=C(\C)CCC=C(C)C
- NAD(+) (MNXM8; chebi:57540), C21H26N7O14P2, charge -1, SMILES NC(=O)C1=CC=C[N+]([C@@H]2O[C@H](COP(=O)([O-])OP(=O)([O-])OC[C@H]3O[C@@H](N4C=NC5=C4N=CN=C5N)[C@H](O)[C@@H]3O)[C@@H](O)[C@H]2O)=C1

The same reaction in each source database:
- ModelSEED: NAD + Nerolidol = NADH + 3 H+ + artemisinic aldehyde

Names: alcohol dehydrogenase [NAD(P)+]; ALCOHOL-DEHYDROGENASE-NADP+-RXN.c.metaexp.CPD-12568_CPD-7557_NAD_NADH; alcohol dehydrogenase [NAD(P)]; alcohol:NAD(P)+ oxidoreductase; aldehyde reductase (NADPH/NADH); retinal reductase; alcohol dehydrogenase [NAD(P)(+)]
EC numbers: 1.1.1.71 (alcohol dehydrogenase [NAD(P)(+)])
Source identifiers: ModelSEED rxn35917
MetaNetX MNXR181253
